Reaction: Acetyl-cystine-bimane (MNXM7016) [side 1] = Acetyl-cystine-bimane (MNXM7016) [side 2]
Mass and charge balanced. Transport between compartments.
Compounds:
- Acetyl-cystine-bimane (MNXM7016; biggM:acysbmn)

The same reaction in each source database:
- BiGG: Acetyl-cystine-bimane [extracellular] = Acetyl-cystine-bimane [cytosol]
- BiGG: Acetyl-cystine-bimane [model boundary] = Acetyl-cystine-bimane [extracellular]
- ModelSEED: acetyl-cystine-bimane [inside] = acetyl-cystine-bimane [outside]

Names: EX acysbmn LPAREN e RPAREN; acysbmn transport (mtb); ACYSBMNt

Source identifiers: BiGG ACYSBMNt, BiGG EX_acysbmn_e, ModelSEED rxn10835
MetaNetX MNXR95428
